(+-)-Dalbergioidin (cpd07304) in ModelSEED biochemistry

formula C15H12O6, charge 0, mass 288.0; SMILES O=C1c2c(O)cc(O)cc2OCC1c1ccc(O)cc1O; InChIKey WNHXBLZBOWXNQO-UHFFFAOYSA-N

Synonyms: dalbergioidin

KEGG C10415; MetaCyc CPD-6646

Consumed in:
- NADP + (+-)-Dalbergioidin <=> NADPH + 2 H+ + 2'-Hydroxygenistein (rxn24262, EC 1.3.1.51)
- DMAPP + (+-)-Dalbergioidin => PPi + Kievitone (rxn24263)